# (S)-limonene,NADH:oxygen oxidoreductase
KEGG reaction R09385

Equation:
(S)-Limonene + NADH + H+ + Oxygen <=> (4S)-Limonene-1,2-epoxide + NAD+ + H2O

Compounds:
* H2O (C00001, H2O)
* NAD+ (C00003, C21H28N7O14P2)
* NADH (C00004, C21H29N7O14P2)
* Oxygen (C00007, O2)
* H+ (C00080, H)
* (S)-Limonene (C00521, C10H16)
* (4S)-Limonene-1,2-epoxide (C19081, C10H16O)

Substrate-product pairs:
* NAD+ / NADH (RC00001)
* (S)-Limonene / (4S)-Limonene-1,2-epoxide (RC01506)

Pathways:
* Limonene degradation (map00903)
* Microbial metabolism in diverse environments (map01120)

Enzymes:
* limonene 1,2-monooxygenase (EC 1.14.13.107)

Orthologs:
* limonene 1,2-monooxygenase (limB, K14733)

Comment:
* NADPH (see R09389)

Cross-references:
* RHEA: 26092
